Automatic matches of the figure's words to Homo sapiens gene names (unchecked): CAV3, SRC, CAV1, CSK

Caption: Isoflurane increases caveolae formation at the cell surface Acute preconditioning requires both caveolin-1 and -3 and activates both Src kinase and PI3K/AKT/GSK pathway, whereas delayed cardiac protection increases caveolin-3 and increases GLUT 4 expression.
Paper: Signaling epicenters: The role of caveolae and caveolins in volatile anesthetic induced cardiac protection. Yousuke T. Horikawa, et al. Curr Pharm Des. ;20(36):5681-5689. PMC4119864, F3
Pathway figure: Signaling epicenters: The role of caveolae and caveolins in volatile anesthetic induced cardiac protection
